Yars2 (MGI:MGI:1917370)
GO-CAM causal activity model. Organism: Mus musculus.

Other statements:
- Yars2 (located in mitochondrion) [PMID 18614015]